Curated chemical-gene interactions, Comparative Toxicogenomics Database
Organism: Mus musculus

Interactions in context:
- IDH2 protein mutant form results in decreased abundance of the compound (PMID 27469509)
- Triazines inhibits the reaction [IDH2 protein mutant form results in decreased abundance of the compound] (PMID 27469509)
- LEPR affects the abundance of the compound (PMID 20567778)

Effects on cell and tissue processes:
- [Doxorubicin affects amino acid metabolic process] which results in increased abundance of the compound, in Heart (PMID 36100043)

Compound: Argininosuccinic Acid (MeSH D001125)
